Data on one enzyme class from the literature (BRENDA)

Burkhardt, I.; Siemon, T.; Henrot, M.; Studt, L.; Rosler, S.; Tudzynski, B.; Christmann, M.; Dickschat, J.S. Mechanistic Characterisation of two sesquiterpene cyclases from the plant pathogenic fungus Fusarium fujikuroi (2016), Angew. Chem. Int. Ed. Engl., 55, 8748-8751.
Organisms: Fusarium fujikuroi, Fusarium fujikuroi NRRL A-6831
Substrates and products: (2E,6E)-farnesyl diphosphate -> (+)-eremophilene + diphosphate ((+)-eremophilene i.e. (3S,4aS,5R)-4a,5-dimethyl-3-(prop-1-en-2-yl)-1,2,3,4,4a,5,6,7-octahydronaphthalene. Mechanistic characterization by isotopic labelling techniques. No activity with geranylgeranyl diphosphate and geranyl diphosphate) [Fusarium fujikuroi, Fusarium fujikuroi NRRL A-6831]
Cloning: expression in Escherichia coli [Fusarium fujikuroi]

Schifrin, A.; Ly, T.T.; Gunnewich, N.; Zapp, J.; Thiel, V.; Schulz, S.; Hannemann, F.; Khatri, Y.; Bernhardt, R. Characterization of the gene cluster CYP264B1-geoA from Sorangium cellulosum So ce56: biosynthesis of (+)-eremophilene and its hydroxylation (2015), Chembiochem, 16, 337-344.
Organisms: Sorangium cellulosum, Sorangium cellulosum So ce56
Natural substrates and products: (2E,6E)-farnesyl diphosphate -> (+)-eremophilene + diphosphate (the enzyme is involved in the biosynthesis of (+)-eremophilene derivatives) [Sorangium cellulosum, Sorangium cellulosum So ce56]
Substrates and products: (2E,6E)-farnesyl diphosphate -> (+)-eremophilene + diphosphate ((+)-eremophilene i.e. (3S,4aS,5R)-4a,5-dimethyl-3-(prop-1-en-2-yl)-1,2,3,4,4a,5,6,7-octahydronaphthalene) [Sorangium cellulosum, Sorangium cellulosum So ce56]
Subunits: x * 40000, SDS-PAGE [Sorangium cellulosum]
Molecular weight: 40000 Da (x * 40000, SDS-PAGE) [Sorangium cellulosum]
Cloning: overexpression in Escherichia coli [Sorangium cellulosum]

Enzyme: EC 4.2.3.164: (+)-eremophilene synthase.
Burkhardt 2016, Protein: STC3 (S0DX56) [Fusarium fujikuroi, Fusarium fujikuroi NRRL A-6831]
Burkhardt 2016, Names used: STC3 [Fusarium fujikuroi]
Schifrin 2015, Protein: geoA (A9FZ87) [Sorangium cellulosum, Sorangium cellulosum So ce56]
Schifrin 2015, Names used: geoA [Sorangium cellulosum]